One subsystem of OptFlux repository model iCyj826, a genome-scale metabolic model of an organism that the file does not name: 3 reactions and 3 genes.
The model file names no subsystems; reactions are grouped by the subsystem or pathway that their identifiers have in BiGG, VMH, KEGG or MetaCyc, so a group may be only a fragment of its pathway.

- NH3 + Doxifluridine -> H2O + H+ + 5'-Deoxy-5-fluorocytidine in the cytosol. 5'-deoxy-5-fluorocytidine aminohydrolase (EC 3.5.4.5), encoded by Cyan7822_0610.
- Ribose 1-phosphate + 5-FU <-> H+ + Phosphate + 5-Fluorouridine in the cytosol. 5-fluorouridine:phosphate alpha-D-ribosyltransferase (EC 2.4.2.3), encoded by Cyan7822_2427.
- ATP + 5-Fluorouridine <-> ADP + 5-Fluorouridine monophosphate in the cytosol. ATP:5-fluorouridine 5'-phosphotransferase (EC 2.7.1.48), encoded by Cyan7822_4085.

Subsystem: Drug metabolism - other enzymes